Transport systems of one family in the Transporter Classification Database (Putative transport proteins).

Salt-stress and cold-shock-induced hydrophobic peptide, BLT101 or ESI3 Plants, bacteria, yeast, animals BLT101 of Lophopyrum elongatum (P68178)
Protein: ESI3 (P68178) - Salt stress-induced hydrophobic peptide ESI3 - Thinopyrum elongatum (Tall wheatgrass) (Elymus elongatus) - 2 TMS - Membrane / Multi-pass membrane protein
PMIDs: 8159795

Membrane peptide of 55 aas, plasma membrane proteolipid 3, Pmp3/Sna1. Plays a role in the regulation of membrane potential, possible by mediating a proton leak (Navarre and Goffeau 2000).
Example: Pmp3p of Saccharomyces cerevisiae (P87284) [Yeast]
Substrates: hydron
Protein: PMP3 (P87284) - Plasma membrane proteolipid 3 - Saccharomyces cerevisiae (strain ATCC 204508 / S288c) (Baker's yeast) - 2 TMS - Cell membrane / Multi-pass membrane protein
PMIDs: 10835350, 9169867, 17322287

Pmp3 family (UPF0057) member of 87 aas.
Example: Pmp3 family member of Bacillus anthracis [Firmicutes]
Protein: Q6HYZ3 - Uncharacterized protein - Bacillus anthracis - 2 TMS

Pmp3 famiy member of 56 aas
Example: Pmp3 family member of Bacillus subtilis [Firmicutes]
Protein: E0U116 - Uncharacterized protein - Bacillus subtilis subsp. spizizenii (strain ATCC 23059 / NRRL B-14472 / W23) - 1 TMS

Ric1 of 58 aas
Example: Ric1 of Chlorobaculum parvum [Chlorobi]
Protein: B3QLD9 - Ric1 protein - Chlorobaculum parvum (strain NCIB 8327) - 1 TMS

hydrophobic peptide of 54 aas and 2 TMSs, RCI2A or LTI6A. It is upregulated upon drought/salt stress (Kwok et al. 2020). It might oligomerized to form a proton channel but this hypothesis has not been tested.
Example: RCI2A of Arabidopsis thaliana (thale cress)
Protein: RCI2A (Q9ZNQ7) - Hydrophobic protein RCI2A - Arabidopsis thaliana (Mouse-ear cress) - 2 TMS - Membrane / Multi-pass membrane protein

Hydrophobic protein OSR8 of 56 aas and 2 TMSs. The MsRCI2 gene family in Medicago sativa (MsRCI2B) plays a role in salt tolerance (Qiao et al. 2025).
Example: HP OSR8 of Oryza sativa Japonica Group
Protein: LTI6A (Q8H5T6) - Hydrophobic protein LTI6A - Oryza sativa subsp. japonica (Rice) - 2 TMS - Membrane / Multi-pass membrane protein

Uncharacterized ORF, YqaE, of 52 aas and 2 putative TMSs. The eukaryotic homologues functionally suppress the conditional growth defects in bacterial deletion mutant, demonstrating the conserved cross-kingdom membrane functions by PMP3(i)hs. There is a direct reciprocal relationship between PMP3(i)hs expression and Vm differentials in both prokaryotic and eukaryotic cells. Cumulative with the PMP3(i)hs ubiquitous abundance, their lipid-binding selectivities and membrane protein colocalization, it is a key element in membrane homeostasis (Kwok et al. 2020).
Example: YqaE of E. coli (P0AE42) [Bacteria]
Protein: yqaE (P0AE42) - PMP3 family protein YqaE - Escherichia coli (strain K12) - 1 TMS - Cell membrane / Multi-pass membrane protein
PMIDs: 9205837, 9278503, 16738553

Plasma membrane proteolipid 3, Pmp3 of 57 aas
Example: Pmp3 of Rhizobus delemar [Fungi]
Protein: I1CTU6 - Plasma membrane proteolipid 3 - Rhizopus delemar (strain RA 99-880 / ATCC MYA-4621 / FGSC 9543 / NRRL 43880) (Mucormycosis agent) - 2 TMS

Uncharacterized ORF, Sna3 (YJL151c). Targeting to the endosomal pathway depends on its interaction with Rsp5p, and multivesicular body sorting depends on ubiquitylation (Stawiecka-Mirota et al. 2007).
Example: Sna3 of Saccharomyces cerevisiae [Yeast]
Protein: SNA3 (P14359) - Protein SNA3 - Saccharomyces cerevisiae (strain ATCC 204508 / S288c) (Baker's yeast) - 2 TMS - Membrane / Multi-pass membrane protein
Structures: 4LCD
PMIDs: 2642902, 8813765, 8641269, 17322287, 11566881, 14562095, 14562106, 14557538, 16847258, 17563356

Vacuolar Sna4 of 140 aas with two N-terminal TMSs. It is transported to the vauolar membrane via the alkaline phosphatase (ALP) pathway which bypasses the multivesicular bodies (MVBs) (Pokrzywa et al. 2009).
Example: Sna4 of Saccharomyces cerevisiae [Yeast]
Protein: SNA4 (Q07549) - Protein SNA4 - Saccharomyces cerevisiae (strain ATCC 204508 / S288c) (Baker's yeast) - 2 TMS - Vacuole membrane / Multi-pass membrane protein

Sna2 of 79 aas. Two tyroline-based sorting motifs are required for proper ER exit and vacuolar targeting (Renard et al. 2010).
Example: Sna2 of Sacchaomyces cerevisiae [Yeast]
Protein: SNA2 (P56508) - Protein SNA2 - Saccharomyces cerevisiae (strain ATCC 204508 / S288c) (Baker's yeast) - 2 TMS - Membrane / Multi-pass membrane protein

Uncharacterized ORF, F47B7.1 Animals F47B7.1 of Caenorhabditis elegans
Protein: pmpl-1 (Q20516) - PMP3 family protein F47B7.1 - Caenorhabditis elegans - 2 TMS - Membrane / Multi-pass membrane protein
PMIDs: 9851916

Name of this entry: The Sensitivity to Sodium or Salt Stress-induced Hydrophobic Peptide (Sna) Family (TC 9.B.12).